Organism: Homo sapiens
Category: Metabolite Pathway / Metabolic

## Proteins
Solute carrier organic anion transporter family member 1B1 (SLCO1B1, Q9Y6L6)

## Compounds and other labels in the diagram
Butabarbital; Liver

## Description
Butabarbital is a drug that is not metabolized by the human body as determined by current research and biotransformer analysis. Butabarbital passes through the liver and is then excreted from the body mainly through the kidney.

## References
PMID 29126136, PMID 10358072, PMID 10601278, PMID 10644574

Pathway: Butabarbital Drug Metabolism (SMP0130869, PW132537)